Urea degradation in Pseudomonas syringae pv. syringae (strain B728a)

Class: Nitrogen metabolism

Sub-pathway: CO(2) and NH(3) from urea (urease route)
Step 1 of 1: Urease subunit gamma, gene ureA (Psyr_4432), UniProt Q4ZN10, EC 3.5.1.5
  urea + 2 H2O + H(+) = hydrogencarbonate + 2 NH4(+) [RHEA:20557]
  Location: Cytoplasm
  Evidence for the pathway: by sequence model
Step 1 of 1: Urease subunit gamma/beta, gene ureAB (Psyr_2198), UniProt Q4ZUD1, EC 3.5.1.5
  urea + 2 H2O + H(+) = hydrogencarbonate + 2 NH4(+) [RHEA:20557]
  Location: Cytoplasm
  Evidence for the pathway: by sequence model
Step 1 of 1: Urease subunit beta, gene ureB (Psyr_4435), UniProt Q4ZN07, EC 3.5.1.5
  urea + 2 H2O + H(+) = hydrogencarbonate + 2 NH4(+) [RHEA:20557]
  Location: Cytoplasm
  Evidence for the pathway: by sequence model
Step 1 of 1: Urease subunit alpha 1, gene ureC1 (Psyr_2197), UniProt Q4ZUD2, EC 3.5.1.5
  urea + 2 H2O + H(+) = hydrogencarbonate + 2 NH4(+) [RHEA:20557]
  Cofactors: Ni cation
  Location: Cytoplasm
  Evidence for the pathway: by sequence model
Step 1 of 1: Urease subunit alpha 2, gene ureC2 (Psyr_4436), UniProt Q4ZN06, EC 3.5.1.5
  urea + 2 H2O + H(+) = hydrogencarbonate + 2 NH4(+) [RHEA:20557]
  Cofactors: Ni cation
  Location: Cytoplasm
  Evidence for the pathway: by sequence model
